Organism: Homo sapiens
Source: HPA subcellular, additional location

Members (20):
- AGBL2, AK8, BAD, BOLL, BSG, CFAP70, CXorf66, DDB1, FLAD1, FSCB, GLG1, HSPA5, HUWE1, LDHC, MAP2K2, MARS1, MOK, NDUFA8, UNC119B, VARS1

Category: End piece;Mid piece;Principal piece